Pathway: polypeptide chain elongation
Organism: Pseudomonas savastanoi pv. phaseolicola (strain 1448A / Race 6) (Pseudomonas syringae pv. phaseolicola (strain 1448A / Race 6))

Class: Protein biosynthesis

Member: Elongation factor P, gene efp (PSPPH_3648), UniProt Q48FP6
  Location: Cytoplasm
  Function: Involved in peptide bond synthesis. Stimulates efficient translation and peptide-bond synthesis on native or reconstituted 70S ribosomes in vitro. Probably functions indirectly by altering the affinity of the ribosome for aminoacyl-tRNA, thus increasing their reactivity as acceptors for peptidyl transferase.
  Evidence for the pathway: by sequence model
